ModelSEED model template for fungi. Each reaction is followed by the functional roles that bring it into a model.

L-Serine + H+ + Palmitoyl-CoA <=> CoA + CO2 + 3-Dehydrosphinganine (rxn00948; conditional)
NADP + Sphinganine <=> NADPH + H+ + 3-Dehydrosphinganine (rxn02134; conditional)
  requires: 3-dehydrosphinganine reductase (EC 1.1.1.102)
ATP + Ceramide <=> ADP + H+ + Ceramide phosphate (rxn01087; conditional)
  requires: ceramide kinase (EC 2.7.1.138)
H2O + Ceramide phosphate <=> Phosphate + Ceramide (rxn04378; conditional)
UDP-glucose + Ceramide <=> UDP + H+ + Glucocerebroside (rxn01088; conditional)
  requires: ceramide glucosyltransferase (EC 2.4.1.80)
H2O + Glucocerebroside <=> D-Glucose + Ceramide (rxn01089; conditional)
UDP-galactose + Ceramide <=> UDP + H+ + Cerebroside (rxn01090; conditional)
H2O + Cerebroside <=> Galactose + Ceramide (rxn01091; conditional)
  requires: galactosylceramidase (EC 3.2.1.46)
Ceramide + CDPethanolamine <=> CMP + H+ + Ceramide phosphoethanolamine (rxn01092; conditional)
Ceramide + CDPcholine <=> CMP + H+ + Sphingomyelin (rxn01381; conditional)
H2O + Sphingomyelin <=> H+ + Ceramide + Phosphocholine (rxn01844; conditional)
Ceramide + CMPciliatine <=> CMP + H+ + Ceramide ciliatine (rxn03369; conditional)
ATP + Sphingoid <=> ADP + H+ + Sphingosine 1-phosphate (rxn01411; conditional)
H2O + Sphingosine 1-phosphate <=> Phosphate + Sphingoid (rxn04377; conditional)
UDP-galactose + Sphingoid <=> UDP + H+ + Psychosine (rxn01413; conditional)
  requires: sphingosine beta-galactosyltransferase (EC 2.4.1.23)
CDPcholine + Sphingoid <=> CMP + H+ + Sphingosyl-phosphocholine (rxn01414; conditional)
Sphingosyl-phosphocholine + Acyl-CoA <=> CoA + H+ + Sphingomyelin (rxn06178; conditional)
H2O + Sphingomyelin <=> H+ + Choline + Ceramide phosphate (rxn01845; conditional)
Sphinganine 1-phosphate <=> Phosphoethanolamine + Hexadecanal (rxn01783; conditional)
Phosphoethanolamine + Hexadecenal <=> Sphingosine 1-phosphate (rxn03458; conditional)
ATP + Sphinganine <=> ADP + H+ + Sphinganine 1-phosphate (rxn02133; conditional)
H2O + Sphinganine 1-phosphate <=> Phosphate + Sphinganine (rxn04376; conditional)
NADPH + O2 + H+ + Sphinganine <=> H2O + NADP + Phytosphingosine (rxn04381; conditional)
UDP-galactose + Glucocerebroside <=> UDP + H+ + LacCer (rxn02408; conditional)
H2O + LacCer <=> beta D-Galactose + Glucocerebroside (rxn02409; conditional)
  requires: beta-galactosidase (EC 3.2.1.23)
H2O + Cerebroside <=> Ceramide + beta D-Galactose (rxn02582; gapfilling)
Ceramide + Lecithin <=> Sphingomyelin + 1,2-Diacyl-sn-glycerol (rxn14381; conditional)
UDP-galactose + Cerebroside <=> UDP + H+ + Digalactosylceramide (rxn02820; conditional)
3-phosphoadenylylsulfate + Digalactosylceramide <=> Adenosine 3-5-bisphosphate + H+ + Digalactosylceramidesulfate (rxn06854; conditional)
Neu5Ac + Cerebroside <=> H2O + GM4 (rxn02821; conditional)
H2O + H+ + Dihydroceramide <=> Carboxylic acid + Sphinganine (rxn04375; conditional)
Sphinganine + Acyl-CoA <=> CoA + H+ + Dihydroceramide (rxn07108; conditional)
NADPH + O2 + H+ + Dihydroceramide <=> H2O + NADP + Ceramide II (rxn04382; conditional)
H2O + H+ + Ceramide II <=> Carboxylic acid + Phytosphingosine (rxn04383; conditional)
Sphingoid + Acyl-CoA <=> CoA + H+ + Ceramide (rxn06012; conditional)
3-phosphoadenylylsulfate + Cerebroside <=> Adenosine 3-5-bisphosphate + H+ + Sulfatide (rxn06558; conditional)
H2O + Sulfatide <=> Sulfate + H+ + Cerebroside (rxn06798; conditional)
H2O + LacCer <=> Galactose + Glucocerebroside (rxn11567; conditional)
  requires: beta-galactosidase (EC 3.2.1.23)
H2O + Digalactosylceramide <=> Galactose + Cerebroside (rxn11587; conditional)

The pathway above is Sphingolipid metabolism.